SBML model, repository matthiaskoenig/sbmlutils: 3D-BaseModel+SlowNaInactivation-PLOS2012.ode

XPP model
This model was converted from XPP ode format to SBML using sbmlutils-0.1.5a6.
# from Rho and Prescott, PLoS Comput Biol 2012 # to be run in XPP # 3-D model with slow Na channel inactivation (see Fig 4); noise is also included here
# DIFFERENTIAL EQUATIONS
dv/dt = (Istim+sqrt(Qi)*ni-gna*minf(V)*h*(V-Vna)-gk*w*(V-VK)-gl*(V-Vl))/cap dw/dt = phi_w*(winf(V)-w)/tauw(V) dh/dt = (hinf(V)-h)/tauh
# TO IMPLEMENT NOISE wiener ni param Qi=1 # noise amplitude is adjusted by varying Qi. Remove noise by setting to 0
# FUNCTIONS AND PARAMETERS
minf(v)=.5*(1+tanh((v-beta_m)/gamma_m)) winf(v)=.5*(1+tanh((v-beta_w)/gamma_w)) hinf(v)= 1/(1+exp(-(v-beta_h)/gamma_h))
tauw(v)=1/cosh((v-beta_w)/(2*gamma_w))
param Istim=0 param vna=50,vk=-100,vl=-70 param gk=20,gl=2,gna=20 param beta_m=-1.2,gamma_m=15 param beta_w=-13,gamma_w=10 # beta_w = -21 for transient spiking; beta_w = -13 for repetitive spiking param phi_w=.15 param beta_h=-30,gamma_h=-5,tauh=2000 param cap=2
# INITIAL CONDITIONS V(0)=-70 w(0)=0.000025 h(0)=1
# ALWAYS USE EULER! - Actually this is only true for noise @ total=10000,dt=.05,xlo=-100,xhi=60,ylo=-.125,yhi=.6,xp=v,yp=w @ meth=euler @ MAXSTOR=1000000,bounds=10000
done
This file has been produced by sbmlutils.
Copyright © 2017 Matthias Koenig
Redistribution and use of any part of this model, with or without modification, are permitted provided that the following conditions are met:
Redistributions of this SBML file must retain the above copyright notice, this list of conditions and the following disclaimer.
Redistributions in a different form must reproduce the above copyright notice, this list of conditions and the following disclaimer in the documentation and/or other materials provided with the distribution.


Rules and equations
- d(v)/dt = (Istim + sqrt(Qi) * ni - gna * minf(V, beta_m, gamma_m) * h * (V - Vna) - gk * w * (V - VK) - gl * (V - Vl)) / cap
- d(w)/dt = phi_w * (winf(V, beta_w, gamma_w) - w) / tauw(V, beta_w, gamma_w)
- d(h)/dt = (hinf(V, beta_h, gamma_h) - h) / tauh
- t = time

Functions
- max(x, y) = {x if x > y; otherwise y}
- min(x, y) = {x if x < y; otherwise y}
- heav(x) = {0 if x < 0; 0.5 if x = 0; 1 if x > 0}
- mod(x, y) = {x - y * ceiling(x / y) if x < 0 xor y < 0; otherwise x - y * floor(x / y)}
- minf(v, beta_m, gamma_m) = 0.5 * (1 + tanh((v - beta_m) / gamma_m))
- winf(v, beta_w, gamma_w) = 0.5 * (1 + tanh((v - beta_w) / gamma_w))
- hinf(v, beta_h, gamma_h) = 1 / (1 + exp((-(v - beta_h)) / gamma_h))
- tauw(v, beta_w, gamma_w) = 1 / cosh((v - beta_w) / (2 * gamma_w))

Parameters
ni = 0; Qi = 1; Istim = 0; vna = 50; vk = -100; vl = -70; gk = 20; gl = 2; gna = 20; beta_m = -1.2; gamma_m = 15; beta_w = -13
gamma_w = 10; phi_w = 0.15; beta_h = -30; gamma_h = -5; tauh = 2000; cap = 2; V = -70; w = 2.5e-05; h = 1; v = 0